Myo10: innate immunity interactions
Curated in InnateDB. Organism: Mus musculus.

Atf7 interacts with Myo10 (physical association; Myo10 dna). chromatin immunoprecipitation assay, macrophage, peritoneal macrophage, PMID 26322480
Cbx3 interacts with Myo10 (physical association; Myo10 dna). chromatin immunoprecipitation assay, macrophage, peritoneal macrophage, PMID 26322480